Reaction: 2 N(omega)-Hydroxyarginine + Reduced flavodoxin + 2 Oxygen <=> 2 L-Citrulline + 2 Nitric oxide + Oxidized flavodoxin + 2 H2O
KEGG reaction R11713

[Equation]
2 N(omega)-Hydroxyarginine + Reduced flavodoxin + 2 Oxygen <=> 2 L-Citrulline + 2 Nitric oxide + Oxidized flavodoxin + 2 H2O

[Compounds]
* H2O (C00001, H2O)
* Oxygen (C00007, O2)
* L-Citrulline (C00327, C6H13N3O3)
* Nitric oxide (C00533, NO)
* Reduced flavodoxin (C02745)
* Oxidized flavodoxin (C02869)
* N(omega)-Hydroxyarginine (C05933, C6H14N4O3)

[Substrate-product pairs]
* L-Citrulline / N(omega)-Hydroxyarginine (RC01044)

[Pathways]
* Arginine and proline metabolism (map00330)
* Metabolic pathways (map01100)

[Enzymes]
* nitric-oxide synthase (flavodoxin) (EC 1.14.14.47)

[Orthologs]
* nitric-oxide synthase, bacterial (nos, K00491)

[Comment]
* the second step of two-step reaction (see R11711, R11712+R11713)

[Cross-references]
* RHEA: 52335
